MNXR144627: UDP-L-Ara4N formyltransferase

Reaction: (6R)-10-formyltetrahydrofolate = (6S)-5,6,7,8-tetrahydrofolate
Not balanced or not checked.
Compounds:
- (6R)-10-formyltetrahydrofolate (MNXM1102376; chebi:195366), C20H21N7O7, charge -2, SMILES NC1=NC2=C(N[C@@H](CN(C=O)C3=CC=C(C(=O)N[C@@H](CCC(=O)[O-])C(=O)[O-])C=C3)CN2)C(=O)N1
- (6S)-5,6,7,8-tetrahydrofolate (MNXM1103936; chebi:57453), C19H21N7O6, charge -2, SMILES NC1=NC2=C(N[C@@H](CNC3=CC=C(C(=O)N[C@@H](CCC(=O)[O-])C(=O)[O-])C=C3)CN2)C(=O)N1

The same reaction in each source database:
- ModelSEED rxn09356 (UDP-L-Ara4N formyltransferase): 10-Formyltetrahydrofolate = H+ + Tetrahydrofolate
